MNXR203901: reaction in the MetaNetX namespace

Reaction: 2-hydroxyibuprofen(1-) (MNXM1368341) [side 1] = 2-hydroxyibuprofen(1-) (MNXM1368341) [side 2]
Mass and charge balanced. Transport between compartments.
Compounds:
- 2-hydroxyibuprofen(1-) (MNXM1368341; chebi:133196), C13H17O3, charge -1, SMILES CC(C(=O)[O-])C1=CC=C(CC(C)(C)O)C=C1

The same reaction in each source database:
- VMH 2HIBUP_Ritr: 2-hydroxy-R-ibuprofen [endoplasmic reticulum] => 2-hydroxy-R-ibuprofen [cytosol]
- VMH 2HIBUP_Rthv: 2-hydroxy-R-ibuprofen [cytosol] => 2-hydroxy-R-ibuprofen [extracellular]
- VMH 2HIBUP_Sitr: 2-hydroxy-S-ibuprofen [endoplasmic reticulum] => 2-hydroxy-S-ibuprofen [cytosol]
- VMH 2HIBUP_Ste: 2-hydroxy-S-ibuprofen [cytosol] => 2-hydroxy-S-ibuprofen [extracellular]
- VMH 2HIBUP_Stepp: 2-hydroxy-S-ibuprofen [cytosol] => 2-hydroxy-S-ibuprofen [periplasm]
- VMH 2HIBUP_Stex: 2-hydroxy-S-ibuprofen [extracellular] => 2-hydroxy-S-ibuprofen [periplasm]
- VMH 2HIBUP_Sthv: 2-hydroxy-S-ibuprofen [cytosol] => 2-hydroxy-S-ibuprofen [extracellular]
